Organism: Streptococcus sanguinis (strain SK36)

Sub-pathway: XMP from xanthine
Step 1 of 1: Xanthine phosphoribosyltransferase, gene xpt (SSA_1134), UniProt A3CMY9, EC 2.4.2.22
  XMP + diphosphate = xanthine + 5-phospho-alpha-D-ribose 1-diphosphate [RHEA:10800]
  Location: Cytoplasm
  Evidence for the pathway: by sequence model

Pathway: XMP biosynthesis via salvage pathway (purine metabolism) in Streptococcus sanguinis (strain SK36).
